Pathway figure: Mechanism of action of GNE-6776 in NSCLC cells
Paper: Antitumor Activity of USP7 Inhibitor GNE-6776 in Non-Small Cell Lung Cancer Involves Regulation of Epithelial-Mesenchymal Transition, Cell Cycle, Wnt/β-Catenin, and PI3K/AKT/mTOR Pathways. Lipeng Wu, et al. Pharmaceuticals (Basel). 2025 Feb;18(2). PMC11858873, F12
Text mining of the figure suggests these Homo sapiens genes: AKT1, AKT2, AKT3, PIK3CA, PIK3CB, PIK3CD, PIK3CG, PIK3R3, PIK3R4, PIK3R5, PIK3R6, PIK3R1, PIK3R2, GSK3A, GSK3B, CTNNB1, MTOR, HNF4A, PSMA1, PSMA2, PSMA3, PSMA4, PSMA5, PSMA6, PSMA7, PSMA8, PSMB1, PSMB10, PSMB2, PSMB3, PSMB4, PSMB5, PSMB6, PSMB7, PSMB8, PSMB9, PSMC1, PSMC2, PSMC3, PSMC4, PSMC5, PSMC6, PSMD1, PSMD10, PSMD11, PSMD12, PSMD13, PSMD14, PSMD2, PSMD3, PSMD4, PSMD5, PSMD6, PSMD7, PSMD8, PSMD9, PSME1, PSME2, PSME3, PSMF1, SEM1, USP5

Caption: The mechanism of action of GNE-6776 in NSCLC cells. The mechanism of action of USP7 inhibitor GNE-6776 in the NSCLC cell signaling pathway. GNE-6776 influences cellular responses through multiple pathways (PI3K/AKT/mTOR and Wnt/β-catenin pathways), including inhibiting proliferation, migration, and invasion, as well as promoting apoptosis
